# BRPF1
Organism: Homo sapiens

Complexes listed under this subunit:
1. BRPF1 x2 [PDB; PDB:4uye, PDB:6ekq, PDB:5mwg, PDB:5myg, PDB:5g4r, PDB:5o4s, PDB:5owa, PDB:5fg5]